Left side:
- chermesin D [chermesin D(1−)]: CHEBI:156464; formula C25H33O5, charge -1; SMILES CC1=C2O[C@@]3(C[C@]2(C)C(C)=C(C(=O)[O-])C1=O)[C@@H](C)CC[C@H]1C(C)(C)C(=O)CC[C@@]13C
- AH2 [hydrogen donor]: CHEBI:17499; formula H2R, charge 0; SMILES [H]*[H]
- O2 [dioxygen]: CHEBI:15379; formula O2, charge 0; SMILES O=O
Right side:
- asnovolin I [asnovolin I(1−)]: CHEBI:167684; formula C25H33O6, charge -1; SMILES CC1=C2O[C@@]3(C[C@]2(C)C(C)=C(C(=O)[O-])C1=O)[C@@H](C)CC[C@H]1C(C)(C)OC(=O)CC[C@@]13C
- A [hydrogen acceptor]: CHEBI:13193; formula R, charge 0; SMILES *
- H2O [water]: CHEBI:15377; formula H2O, charge 0; SMILES O
Reaction SMILES (left to right): [H][C@@]12CC[C@H](C)[C@@]3(C[C@]4(C)C(C)=C(C(=O)[O-])C(=O)C(C)=C4O3)[C@@]1(C)CCC(=O)C2(C)C.[H]*[H].O=O>>[H][C@@]12CC[C@H](C)[C@@]3(C[C@]4(C)C(C)=C(C(=O)[O-])C(=O)C(C)=C4O3)[C@@]1(C)CCC(=O)OC2(C)C.*.[H]O[H]
Status: approved, chemically balanced.

Enzymes curated in Swiss-Prot (1 proteins, 1 organisms):
- Aspergillus novofumigatus (strain IBT 16806): nvfH, Chermesin D/asnovolin J monooxidase nvfH (A0A2I1BSU0; physiological direction left-to-right; experimental; PMID:29968715)

Literature: PMID:29968715

These participants make up RHEA:67048: chermesin D + AH2 + O2 = asnovolin I + A + H2O
